Lesch-Nyhan syndrome
KEGG disease H00194
Also called: Hypoxanthine-guanine phosophoribosyltransferase deficiency
Category: Inherited metabolic disease; Nervous system disease

Deficiency of hypoxanthine-guanine phosphoribosyltransferase activity is an inborn error of purine metabolism characterized by hyperuricemia with hyperuricosuria and a continuum spectrum of neurological manifestations.

[Genes]
* HPRT1; hypoxanthine phosphoribosyltransferase (hypoxanthine phosphoribosyltransferase 1)

[Pathways]
* Purine metabolism (hsa00230)

[Classification]
* Human diseases > Congenital disorders of metabolism > Congenital disorders of nucleotide metabolism
* Human diseases in ICD-11 classification > 05 Endocrine, nutritional or metabolic diseases > Metabolic disorders > Inborn errors of metabolism > 5C55  Inborn errors of purine, pyrimidine or nucleotide metabolism

[Cross-references]
* ICD-11: 5C55.01
* ICD-10: E79.1
* MeSH: D007926
* OMIM: 300322 300323

[References]
* Torres RJ and Puig JG. Hypoxanthine-guanine phosophoribosyltransferase (HPRT) deficiency: Lesch-Nyhan syndrome. Orphanet J Rare Dis 2:48 (2007) doi:10.1186/1750-1172-2-48
* Deutsch SI et al. Hypothesized deficiency of guanine-based purines may contribute to abnormalities of neurodevelopment, neuromodulation, and neurotransmission in Lesch-Nyhan syndrome. Clin Neuropharmacol 28:28-37 (2005) doi:10.1097/01.wnf.0000152043.36198.25
* McCarthy G. Medical diagnosis, management and treatment of Lesch Nyhan disease. Nucleosides Nucleotides Nucleic Acids 23:1147-52 (2004) doi:10.1081/NCN-200027395
